D-tagatofuranose (cpd36955) in ModelSEED biochemistry

formula C6H12O6, charge 0; SMILES OC[C@H]1OC(O)(CO)[C@@H](O)[C@H]1O; InChIKey RFSUNEUAIZKAJO-OEXCPVAWSA-N

MetaCyc D-tagatofuranose

Consumed in:
- D-tagatofuranose <=> D-Tagatose (rxn41316)
- ATP + D-tagatofuranose <=> ADP + H+ + D-Tagatose 6-phosphate (rxn42776, EC 2.7.1.101)